Pathway figure: Pivotal signalling nodes and pathways of mediating cellular plasticity and NED aggregation
Paper: The Quartet of Core Oncogenic Drivers in Neuroendocrine Prostate Cancer: Multi-Omics Dataset Integration to Forge a Translational Link Between Biology and Precision Therapy. Youzhi Wang, et al. Int J Biol Sci. 2026;22(7). PMC13086016, F2
Possible Homo sapiens genes, matched automatically to the figure's text: WLS, DLL3, PSCA, ALK, GPI, CD44, IL6R, NRP2, SPARC, GSN, PEG10, CTNNB1, SOX2, LIN28B, SMAD2, MYC, ASCL1, AURKA, PHF8, FOXA2, TBX2, TCF7L1, KIT, AXIN2

Caption: Pivotal signalling nodes and pathways of mediating cellular plasticity and NED aggregation. a. A convergence of WNT-β-catenin signalling pathway and IL-6 signal transducer and activator of STAT3 pathway occurs during EMT, CSCs, and NED to sustain plasticity and transcriptome dynamics. Through the interaction of IL-6 with its receptor, IL-6R, Janus Kinases (JAKs) are activated, such as JAK1 and JAK2, which in turn phosphorylate STAT3 at Tyr705; as a result, activated STAT3 dimers are translocated to the nucleus. The transcription of genes associated with NED, CSCs, and EMT are mediated by STAT3 in the nucleus by interacting with γ-activated sequences (GASs) and interferon-stimulated response elements (ISREs). Canonical WNT signalling further activate STAT3; Dishevelled (DVL) associates with the Frizzled (FZD) receptor to sequester glycogen synthase kinase-3β (GSK3β), thereby enabling the stabilization of β-catenin and its translocation to the nucleus. In the nucleus, β-catenin associates with members of the T cell factor (TCF)-lymphoid enhancer factor (LEF) transcription factor family. Activation of WNT-responsive genes is mediated by β-catenin's association with TCF-LEF transcription factors, such as STAT3. Additionally, activated FZD can activate the tyrosine-protein kinase FYN during non-canonical WNT signalling; activated FYN recruits and phosphorylates STAT3 at Tyr705 to accelerate STAT3 translocation into the nucleus and transcription. b. Collected signaling pathways converge and single or multiple regulate the three transcriptomes to influence NED and intertwine with IL-6 and WNT signaling pathways
